Glutamate metabolism;Glutathione metabolism in Chlamydomonas reinhardtii
Subsystem of iRC1080, a genome-scale metabolic model of Chlamydomonas reinhardtii. It holds 2 reactions and 2 genes.

1. Glutamate---cysteine ligase (GCL), EC 6.3.2.2
   ATP + L-Cysteine + L-Glutamate => ADP + Gamma-L-Glutamyl-L-cysteine + H+ + Phosphate  (chloroplast)
   Genes: CRv4_Au5_s2_g8347_t1

2. Glutathione synthase (GTHS_1), EC 6.3.2.3
   ATP + Gamma-L-Glutamyl-L-cysteine + Glycine => ADP + Reduced glutathione + 2 H+ + Phosphate  (chloroplast)
   Genes: CRv4_Au5_s17_g7221_t1

Genes: CRv4_Au5_s2_g8347_t1, CRv4_Au5_s17_g7221_t1